Antileukoproteinase (gene SLPI, UniProt P22298, HMDBP13731); also called ALP, Secretory leukocyte protease inhibitor

Organism: Sus scrofa
Specific function: Acid-stable proteinase inhibitor with strong affinities for trypsin, chymotrypsin, elastase, and cathepsin G. Modulates the inflammatory and immune responses after bacterial infection, and after infection by the intracellular parasite L.major. Down-regulates responses to bacterial lipopolysaccharide (LPS). Plays a role in regulating the activation of NF-kappa-B and inflammatory responses. Has antimicrobial activity against mycobacteria, but not against salmonella. Contributes to normal resistance against infection by M.tuberculosis. Required for normal resistance to infection by L.major. Required for normal wound healing, probably by preventing tissue damage by limiting protease activity (By similarity). Together with ELANE, required for normal differentiation and proliferation of bone marrow myeloid cells (By similarity).
Domains: WAP (PF00095)

Associated metabolites:
Lipopolysaccharide

Gene Ontology:
Biological process: antibacterial humoral response; immune response; response to lipopolysaccharide; innate immune response
Cellular component: extracellular space
Molecular function: serine-type endopeptidase inhibitor activity; endopeptidase inhibitor activity

References:
PMID 2293019, PMID 1547723